MNXR134505: D-Aspartate:2-oxoglutarate aminotransferase

Reaction: D-aspartate (MNXM1364496) + 4-hydroxy-2-oxoglutarate (MNXM894) = (4S)-4-hydroxy-L-glutamate (MNXM1371442) + oxaloacetate (MNXM46)
Mass and charge balanced.
EC numbers: 2.6.1.21 (D-amino-acid transaminase)

The same reaction in each source database:
- ModelSEED rxn03426 (D-Aspartate:2-oxoglutarate aminotransferase; R05053): D-Aspartate + 4-Hydroxy-2-oxoglutarate = Oxaloacetate + 4-Hydroxy-L-glutamate
- VMH DASPAT: D-aspartate + 4-hydroxy-2-oxoglutarate(2-) => Oxaloacetate + erythro-4-hydroxy-L-glutamate(1-)
